Reaction: 2-Aminobenzoyl-KVNLG-3-nitrotyrosine + H2O <-> 2-Aminobenzoyl-KVN + LG-3-nitrotyrosine (SABIO-RK)

Streptococcus pyogenes: streptopain (EC 3.4.22.10), speB (P0C0J0). Source: Substrate specificity of the streptococcal cysteine protease (PMID 11553627).
  - H2O + 2-Aminobenzoyl-KVNLG-3-nitrotyrosine => 2-Aminobenzoyl-KVN + LG-3-nitrotyrosine
  values for wildtype, pH 7.0: kcat/Km(2-Aminobenzoyl-KVNLG-3-nitrotyrosine) 2.2e+05 M^-1 s^-1